Automatic matches of the figure's words to Homo sapiens gene names (unchecked): BCL2, BAX, BID

Caption: Working model for the mechanism underlying the induction of apoptosis in HeLa cells by the DME extract. The dotted arrows indicate that more evidence is needed to establish a correlation. The solid arrows denote activation. "–" indicates inhibition.
Paper: Metasequoia glyptostroboides potentiates anticancer effect against cervical cancer via intrinsic apoptosis pathway. Hoomin Lee, et al. Sci Rep. 2021;11:894. PMC7806586, F8
Pathway figure: Working model for the mechanism underlying the induction of apoptosis in HeLa cells by the DME extract
